Drug group: Cefaloglycin
KEGG drug group DG01205

## Class
  Antibacterial
  DG01710  beta-Lactam antibiotic
  DG01714  Cephalosporin skeleton group
  DG01488  Cephem

## Members
  D01949  Cefaloglycin (JAN)
  D03439  Cephaloglycin (USAN)
